Pathway figure: N-glycan based ER molecular chaperone and protein quality control system: the calnexin binding cycle
Paper: N-glycan based ER molecular chaperone and protein quality control system: the calnexin binding cycle. Lydia Lamriben, et al. Traffic. ;17(4):308-326. PMC4805476, F3
Candidate Homo sapiens genes, from OCR of the figure and alias matching: PPIB, CANX, UGGT1, CALR, PDIA3

Caption: N-linked glycans, assembled by Alg gene protein products (), are transferred via the OST complex to proteins translocated into the ER lumen (). Glucosidases I and II trim the first two glucoses (blue circles) from the glycan (), generating a monoglucosylated glycoform, which is a substrate for calnexin (CNX) and calreticulin (CRT) (). Trimming of the remaining glucose by glucosidase II releases the substrate from CNX/CRT (). Glycoproteins that do not reach their native folded state can be reglucosylated by UGGT1 (), redirecting them to CNX/CRT binding () or trimming by glucosidase II (). Glycoproteins that have reached their native state (star) () are trimmed by mannosidases and directed for trafficking out of the ER (). Proteins that are terminally misfolded are trimmed by mannosidases and directed for ERAD ().
